Inhibitor of nuclear factor kappa-B kinase

Organism: Homo sapiens

Reactions catalysed:
Nuclear factor NF-kappa-B p105 subunit + Inhibitor of nuclear factor kappa-B kinase subunit beta => Nuclear factor NF-kappa-B p105 subunit

Regulation:
Mitogen-activated protein kinase kinase kinase 1 without Magnesium activates (+) Inhibitor of nuclear factor kappa-B kinase
Inhibitor of nuclear factor kappa-B kinase activates (+) NFKBIA, NFKB1, RELA complex
Mitogen-activated protein kinase kinase kinase 14 activates (+) Inhibitor of nuclear factor kappa-B kinase
Protein kinase C activates (+) Inhibitor of nuclear factor kappa-B kinase
[Mitogen-activated protein kinase kinase kinase 14:Mitogen-activated protein kinase kinase kinase 1] activates (+) [Dual specificity phosphatase 1:Inhibitor of nuclear factor kappa-B kinase subunit alpha:Elongator complex protein 1:Inhibitor of nuclear factor kappa-B kinase subunit beta:Inhibitor of nuclear factor kappa-B kinase]
[Dual specificity phosphatase 1:Inhibitor of nuclear factor kappa-B kinase subunit alpha:Elongator complex protein 1:Inhibitor of nuclear factor kappa-B kinase subunit beta:Inhibitor of nuclear factor kappa-B kinase] activates (+) [Nuclear factor NF-kappa-B p105 subunit:NF-kappa-B inhibitor alpha]

Subunits:
Inhibitor of nuclear factor kappa-B kinase subunit alpha (CHUK, UniProt O15111), EC 2.7.11.10. Acts as part of the IKK complex in the conventional pathway of NF-kappa-B activation and phosphorylates inhibitors of NF-kappa-B thus leading to the dissociation of the inhibitor/NF- kappa-B complex and ultimately the degradation of the inhibitor. As part of the non-canonical pathway of NF-kappa-B activation, the MAP3K14-activated CHUK/IKKA homodimer phosphorylates NFKB2/p100 associated with RelB, inducing its proteolytic processing to NFKB2/p52 and the formation of NF-kappa-B RelB-p52 complexes. Also phosphorylates NCOA3. Phosphorylates 'Ser-10' of histone H3 at NF- kappa-B-regulated promoters during inflammatory responses triggered by cytokines
Inhibitor of nuclear factor kappa-B kinase subunit beta (IKBKB, UniProt O14920), EC 2.7.11.10. Acts as part of the IKK complex in the conventional pathway of NF-kappa-B activation and phosphorylates inhibitors of NF-kappa-B thus leading to the dissociation of the inhibitor/NF- kappa-B complex and ultimately the degradation of the inhibitor. Also phosphorylates NCOA3
NF-kappa-B essential modulator (IKBKG, UniProt Q9Y6K9). Regulatory subunit of the IKK core complex which phosphorylates inhibitors of NF-kappa-B thus leading to the dissociation of the inhibitor/NF-kappa-B complex and ultimately the degradation of the inhibitor. Its binding to scaffolding polyubiquitin seems to play a role in IKK activation by multiple signaling receptor pathways. However, the specific type of polyubiquitin recognized upon cell stimulation (either 'Lys-63'-linked or linear polyubiquitin) and its functional importance is reported conflictingly. Also considered to be a mediator for TAX activation of NF-kappa-B. Could be implicated in NF-kappa-B-mediated protection from cytokine toxicity. Essential for viral activation of IRF3. Involved in TLR3- and IFIH1-mediated antiviral innate response; this function requires 'Lys-27'-linked polyubiquitination.